# MIIP
Type: protein
Organism: Homo sapiens
Identifier: Q5JXC2
Protein name: Migration and invasion-inhibitory protein

Curated causal relations that act on it:
PRKCE (Protein kinase C epsilon type) up-regulates the activity of MIIP by phosphorylation at Ser303 (YHIHRRKsFDASDTL).
  Evidence (PMID 29038521; Homo sapiens, HCT-116 cell; done): Here, we show that EGF stimulation induces PKCε-dependent phosphorylation of migration and invasion inhibitory protein (MIIP) at Ser303; this phosphorylation promotes the interaction between MIIP and RelA in the nucleus, by which MIIP prevents histone deacetylase 6 (HDAC6)-mediated RelA deacetylation, and thus enhances transcriptional activity of RelA and facilitates tumor metastasis.